Organism: Homo sapiens

Regulation collected from pathway and interaction resources:
- AR (Androgen receptor) regulates transcription of [this gene product] [HTRIdb; PMID 20610535]
- FOXP3 (Forkhead box protein P3) regulates transcription of [this gene product] [HTRIdb; PMID 20554955]
- hsa-miR-182-5p targets the mRNA of [this gene product] [miRTarBase; PMID 32913183]
- Binding partners, no direction known: GET4 [HPRD, SPIKE; PMID 16169070]; LMO7 [HPRD, SPIKE; PMID 16169070]; UBC [BioGRID, HINT; PMID 23760507, 22119785, 28190767, 31699778]

Intercellular roles and location: cell surface, intracellular, transmembrane

Target: UBAC2
Identifier: Q8NBM4
Protein name: Ubiquitin-associated domain-containing protein 2